Ligand: fluperlapine
Type: synthetic organic

Targets:
1. 5-HT6 receptor [HTR6] (antagonist, inverse agonist; pKi 7.3-7.5; human; PMID 8522988, 15821958)
2. 5-HT6 receptor [Htr6] (antagonist, inverse agonist; pKi 7.8; rat; PMID 7908055)
3. 5-HT7 receptor [HTR7] (antagonist, inverse agonist; pKi 7.5; human; PMID 15821958)
4. 5-HT7 receptor [Htr7] (antagonist, inverse agonist; pKi 8.3; rat; PMID 7908055)